Candidate Homo sapiens genes, from OCR of the figure and alias matching: DAB1, SRC, VLDLR

Caption: Reelin signaling pathway in Alzheimer’s disease (AD). During healthy conditions, Reelin signaling prevents abnormal tau phosphorylation, modulates amyloid precursor protein (APP) processing and enhances NMDA and AMPA receptors functions. Reelin binds to its receptors very-low-density lipoprotein receptor (VLDLR) and apolipoprotein E receptor 2 (ApoER2). This binding activates the adaptor protein Disabled-1 (Dab1) through phosphorylation, which initiates downstream pathways, including activation of phosphatydilinositol-3-kinase (PI3K) and protein kinase B (PKB/Akt), involved in synaptic plasticity, cytoskeletal stability and neuronal maintenance, among others.3 Reelin is involved in the downregulation of tau phosphorylation via reduction of Glycogen synthase kinase-3 beta (GSK3β) activity. However, alterations in Reelin expression during AD results in the reduced activation of its downstream signaling, leading to excessive tau phosphorylation, microtubule destabilization and formation of NFTs. Moreover, Reelin can interact with APP and promote its non-amyloidogenic processing. Thus, altered Reelin signaling leads to decreased inhibition of amyloidogenic APP processing, contributing to increased Aβ production and Aβ plaque accumulation.3 Finally, Reelin signaling can activate Src/Fyn kinases, leading to the inhibition of striatal-enriched protein tyrosine phosphatase (STEP), which in turn prevents NMDA receptor endocytosis. In fact, during AD, activation of STEP by Aβ leads to internalization of NMDA receptors.3 Hence, impaired Reelin signaling causes the dysregulation of NMDA receptor activity, leading to the weakening of synaptic strength and reduced trafficking of AMPA receptors. Additionally, Aβ can also bind NMDA receptors, leading to its overstimulation and excessive release of Ca2+, which causes the endocytosis of both AMPA and NMDA receptors.3 Figure created with BioRender.com
Paper: Mapping Alzheimer’s disease: exploring cellular vulnerability and resilience. Natalia Ortí-Casañ, et al. Signal Transduct Target Ther. 2024;9(NA). PMC11519876, F1
Pathway figure: Reelin signaling pathway in Alzheimer’s disease (AD)
